Reaction catalysed:
- trans-4-hydroxy-L-proline = cis-4-hydroxy-D-proline
Rhea reactions: trans-4-hydroxy-L-proline = cis-4-hydroxy-D-proline (RHEA:21152)

Swiss-Prot proteins (49 in 43 organisms):
- Acinetobacter baumannii (strain ATCC 17978 / DSM 105126 / CIP 53.77 / LMG 1025 / NCDC KC755 / 5377): A1S_1325 (A3M4A9)
- Acinetobacter baumannii (strain AYE): ABAYE2385 (B0VB44)
- Agrobacterium fabrum (strain C58 / ATCC 33970) (Agrobacterium tumefaciens (strain C58)): Atu4684 (A9CH01), Atu0398 (A9CKB4)
- Ancylobacter novellus (strain ATCC 8093 / DSM 506 / JCM 20403 / CCM 1077 / IAM 12100 / NBRC 12443 / NCIMB 10456) (Starkeya novella): Snov_0157 (D7A0Y3)
- Brucella abortus (strain 2308): prpA (Q2YLF3)
- Brucella abortus (strain S19): BAbS19_I16820 (B2S7L7)
- Brucella abortus biovar 1 (strain 9-941): BruAb1_1773 (Q57B94)
- Brucella anthropi (strain ATCC 49188 / DSM 6882 / CCUG 24695 / JCM 21032 / LMG 3331 / NBRC 15819 / NCTC 12168 / Alc 37) (Ochrobactrum anthropi): Oant_0439 (A6WW16), Oant_1111 (A6WXX7)
- Brucella canis (strain ATCC 23365 / NCTC 10854 / RM-666): BCAN_A1830 (A9M832)
- Brucella melitensis biotype 1 (strain ATCC 23456 / CCUG 17765 / NCTC 10094 / 16M): BMEI0257 (Q8YJ29), BMEI1586 (Q8YFD6)
- Brucella ovis (strain ATCC 25840 / 63/290 / NCTC 10512): BOV_1726 (A5VSD5)
- Brucella suis (strain ATCC 23445 / NCTC 10510): BSUIS_B1268 (A9WWR5)
- Brucella suis biovar 1 (strain 1330): BR1792 (Q8FYS0)
- Burkholderia ambifaria (strain ATCC BAA-244 / DSM 16087 / CCUG 44356 / LMG 19182 / AMMD) (Burkholderia cepacia (strain AMMD)): Bamb_3550 (Q0B9R9)
- Burkholderia cenocepacia (strain ATCC BAA-245 / DSM 16553 / LMG 16656 / NCTC 13227 / J2315 / CF5610) (Burkholderia cepacia (strain J2315)): BceJ2315_47180 (B4EHE6)
- Burkholderia cenocepacia (strain HI2424): Bcen2424_4140 (A0AZQ0)
- Burkholderia multivorans (strain ATCC 17616 / 249): prdF (B3D6W2), prdF (A9AQW9)
- Burkholderia pseudomallei (strain 1106b): BURPS1106B_1521 (C5ZMD2)
- Burkholderia pseudomallei (strain 1710b): BURPS1710b_A1887 (Q3JHA9)
- Burkholderia pseudomallei (strain K96243): BPSS0332 (Q63NG7)
- Burkholderia thailandensis (strain ATCC 700388 / DSM 13276 / CCUG 48851 / CIP 106301 / E264): BTH_II2067 (Q2T3J4)
- Cereibacter sphaeroides (strain ATCC 17023 / DSM 158 / JCM 6121 / CCUG 31486 / LMG 2827 / NBRC 12203 / NCIMB 8253 / ATH 2.4.1.) (Rhodobacter sphaeroides): RHOS4_35540 (Q3IWG2)
- Cereibacter sphaeroides (strain ATCC 17029 / ATH 2.4.9) (Rhodobacter sphaeroides): Rsph17029_3164 (A3PPJ8)
- Chromobacterium violaceum (strain ATCC 12472 / DSM 30191 / JCM 1249 / CCUG 213 / NBRC 12614 / NCIMB 9131 / NCTC 9757 / MK): CV_2826 (Q7NU77)
- Chromohalobacter israelensis (strain ATCC BAA-138 / DSM 3043 / CIP 106854 / NCIMB 13768 / 1H11) (Chromohalobacter salexigens): Csal_2705 (Q1QU06), Csal_2339 (Q1QV19)
- Gillisella ampelina (strain ATCC BAA-846 / DSM 112012 / S4) (Agrobacterium vitis): Avi_0518 (B9JQV3)
- Paracoccus denitrificans (strain Pd 1222): hypF (A1BBM5)
- Planctopirus limnophila (strain ATCC 43296 / DSM 3776 / IFAM 1008 / Mu 290) (Planctomyces limnophilus): Plim_2713 (D5SQS4)
- Pseudomonas aeruginosa (strain ATCC 15692 / DSM 22644 / CIP 104116 / JCM 14847 / LMG 12228 / 1C / PRS 101 / PAO1): PA1268 (Q9I476)
- Pseudomonas fluorescens (strain ATCC BAA-477 / NRRL B-23932 / Pf-5): PFL_1412 (Q4KGU2)
- Pseudomonas putida (strain ATCC 47054 / DSM 6125 / CFBP 8728 / NCIMB 11950 / KT2440): proR (Q88NF3)
- Pseudomonas putida (strain ATCC 700007 / DSM 6899 / JCM 31910 / BCRC 17059 / LMG 24140 / F1): Pput_1285 (A5VZY6)
- Psychrobacter cryohalolentis (strain ATCC BAA-1226 / DSM 17306 / VKM B-2378 / K5): Pcryo_1219 (Q1QBF3)
- Rhizobium etli (strain ATCC 51251 / DSM 11541 / JCM 21823 / NBRC 15573 / CFN 42): RHE_CH00452 (Q2KD13)
- Rhizobium meliloti (strain 1021) (Ensifer meliloti) (Sinorhizobium meliloti): RB0258 (Q92WS1)
- Rhizobium rhizogenes (strain K84 / ATCC BAA-868) (Agrobacterium radiobacter): Arad_0731 (B9J8G8), Arad_8151 (B9JHU6)
- Roseibium aggregatum (strain ATCC 25650 / DSM 13394 / JCM 20685 / NBRC 16684 / NCIMB 2208 / IAM 12614 / B1) (Stappia aggregata): SIAM614_28492 (A0NXQ7)
- Roseibium alexandrii (strain DSM 17067 / NCIMB 14079 / DFL-11) (Labrenzia alexandrii): SADFL11_2813 (B9R4E3)
- Ruegeria pomeroyi (strain ATCC 700808 / DSM 15171 / DSS-3) (Silicibacter pomeroyi): SPOA0266 (Q5LKW3)
- Shewanella loihica (strain ATCC BAA-1088 / PV-4): Shew_2363 (A3QFI1)
- Spirosoma linguale (strain ATCC 33905 / DSM 74 / LMG 10896 / Claus 1): Slin_1478 (D2QN44)
- Streptosporangium roseum (strain ATCC 12428 / DSM 43021 / JCM 3005 / KCTC 9067 / NCIMB 10171 / NRRL 2505 / NI 9100): Sros_6004 (D2AV87)
- Xanthomonas campestris pv. campestris (strain ATCC 33913 / DSM 3586 / NCPPB 528 / LMG 568 / P 25): XCC2415 (Q8P833)

This is EC 5.1.1.8, 4-hydroxyproline epimerase.
Other names: hydroxyproline 2-epimerase; hydroxyproline epimerase
Class: Isomerases (EC 5.-.-.-) > Racemases and epimerases (EC 5.1.-.-) > Acting on amino acids and derivatives (EC 5.1.1.-)
Comments:
- Also interconverts trans-4-hydroxy-D-proline and cis-4-hydroxy-L-proline.
